acetate--CoA ligase
Rhea reaction RHEA:23176

Enzyme classification: EC 6.2.1.1, acetate--CoA ligase
Equation: acetate + ATP + CoA = acetyl-CoA + AMP + diphosphate
Left side:
- acetate: CHEBI:30089; formula C2H3O2, charge -1; SMILES CC(=O)[O-]
- ATP [ATP(4−)]: CHEBI:30616; formula C10H12N5O13P3, charge -4; SMILES Nc1ncnc2c1ncn2[C@@H]1O[C@H](COP(=O)([O-])OP(=O)([O-])OP(=O)([O-])[O-])[C@@H](O)[C@H]1O
- CoA [coenzyme A(4−)]: CHEBI:57287; formula C21H32N7O16P3S, charge -4; SMILES CC(C)(COP(=O)([O-])OP(=O)([O-])OC[C@H]1O[C@@H](n2cnc3c(N)ncnc32)[C@H](O)[C@@H]1OP(=O)([O-])[O-])[C@@H](O)C(=O)NCCC(=O)NCCS
Right side:
- acetyl-CoA [acetyl-CoA(4−)]: CHEBI:57288; formula C23H34N7O17P3S, charge -4; SMILES CC(=O)SCCNC(=O)CCNC(=O)[C@H](O)C(C)(C)COP(=O)([O-])OP(=O)([O-])OC[C@H]1O[C@@H](n2cnc3c(N)ncnc32)[C@H](O)[C@@H]1OP(=O)([O-])[O-]
- AMP [adenosine 5'-monophosphate(2−)]: CHEBI:456215; formula C10H12N5O7P, charge -2; SMILES Nc1ncnc2c1ncn2[C@@H]1O[C@H](COP(=O)([O-])[O-])[C@@H](O)[C@H]1O
- diphosphate [diphosphate(3−)]: CHEBI:33019; formula HO7P2, charge -3; SMILES O=P([O-])([O-])OP(=O)([O-])O
Reaction SMILES (left to right): CC(=O)[O-].NC1=NC=NC2=C1N=CN2[C@@H]1O[C@H](COP(=O)([O-])OP(=O)([O-])OP(=O)([O-])[O-])[C@@H](O)[C@H]1O.CC(C)(COP(=O)([O-])OP(=O)([O-])OC[C@H]1O[C@@H](N2C=NC3=C2N=CN=C3N)[C@H](O)[C@@H]1OP(=O)([O-])[O-])[C@@H](O)C(=O)NCCC(=O)NCCS>>CC(=O)SCCNC(=O)CCNC(=O)[C@H](O)C(C)(C)COP(=O)([O-])OP(=O)([O-])OC[C@H]1O[C@@H](N2C=NC3=C2N=CN=C3N)[C@H](O)[C@@H]1OP(=O)([O-])[O-].NC1=NC=NC2=C1N=CN2[C@@H]1O[C@H](COP(=O)([O-])[O-])[C@@H](O)[C@H]1O.O=P([O-])([O-])OP(=O)([O-])O
Status: approved, chemically balanced.
Gene Ontology function: GO:0003987 acetyl-CoA synthetase activity
Cross-references: EcoCyc ACETATE--COA-LIGASE-RXN; Reactome R-HSA-449911.3; Reactome R-HSA-71735.2; Reactome R-HSA-8875071.2; MetaCyc ACETATE--COA-LIGASE-RXN; KEGG R00235
Specific form of: a carboxylate + ATP + CoA = an acyl-CoA + AMP + diphosphate (RHEA:24336)

Enzymes curated in Swiss-Prot (211 proteins, 195 organisms):
- Arabidopsis thaliana (Mouse-ear cress): ACS, Acetyl-coenzyme A synthetase, chloroplastic/glyoxysomal (B9DGD6; experimental; PMID:10859180); AAE7, Acetate/butyrate--CoA ligase AAE7, peroxisomal (Q8VZF1; experimental; PMID:12805634)
- Bacillus subtilis (strain 168): acsA, Acetyl-coenzyme A synthetase (P39062; experimental; PMID:39019872, PMID:40089509)
- Escherichia coli (strain K12): acs, Acetyl-coenzyme A synthetase (P27550; experimental; PMID:15327942, PMID:21941, PMID:7751300)
- Homo sapiens (Human): DIP2A, Disco-interacting protein 2 homolog A (Q14689; by similarity); ACSS3, Acyl-CoA synthetase short-chain family member 3, mitochondrial (Q9H6R3; physiological direction left-to-right; by similarity); ACSS2, Acetyl-coenzyme A synthetase, cytoplasmic (Q9NR19; physiological direction left-to-right; experimental; PMID:10843999, PMID:28003429, PMID:28552616, PMID:38369012, PMID:39561764); ACSS1, Acetyl-coenzyme A synthetase 2-like, mitochondrial (Q9NUB1; physiological direction left-to-right; experimental; PMID:16788062)
- Humulus lupulus (European hop): CCL3, Acetate--CoA ligase CCL3 (M4IS88; physiological direction left-to-right; experimental; PMID:23300257)
- Metallosphaera sedula (strain ATCC 51363 / DSM 5348 / JCM 9185 / NBRC 15509 / TH2): Msed_0394, 4-hydroxybutyrate--CoA ligase 2 (A4YDR9; experimental; PMID:23258541); Msed_0406, 4-hydroxybutyrate--CoA ligase 1 (A4YDT1; experimental; PMID:23258541)
- Methanothrix thermoacetophila (strain DSM 6194 / JCM 14653 / NBRC 101360 / PT) (Methanosaeta thermophila): acsA, Acetyl-coenzyme A synthetase (A0B8F1; experimental; PMID:22927778)
- Mus musculus (Mouse): Acss3, Acyl-CoA synthetase short-chain family member 3, mitochondrial (Q14DH7; physiological direction left-to-right; by similarity); Dip2a, Disco-interacting protein 2 homolog A (Q8BWT5; experimental; PMID:30672040); Acss1, Acetyl-coenzyme A synthetase 2-like, mitochondrial (Q99NB1; physiological direction left-to-right; experimental; PMID:11150295, PMID:16790548); Acss2, Acetyl-coenzyme A synthetase, cytoplasmic (Q9QXG4; physiological direction left-to-right; experimental; PMID:11150295, PMID:16790548, PMID:28562591)
- Rattus norvegicus (Rat): Acss3, Acyl-CoA synthetase short-chain family member 3, mitochondrial (A0A0G2K047; physiological direction left-to-right; experimental; PMID:28003429)
- Saccharomyces cerevisiae (strain ATCC 204508 / S288c) (Baker's yeast): ACS2, Acetyl-coenzyme A synthetase 2 (P52910; experimental; PMID:8910545); ACS1, Acetyl-coenzyme A synthetase 1 (Q01574; physiological direction left-to-right; experimental; PMID:8910545)
- Salmonella typhimurium (strain LT2 / SGSC1412 / ATCC 700720): acs, Acetyl-coenzyme A synthetase (Q8ZKF6; experimental; PMID:17497934)
- Aeromonas hydrophila subsp. hydrophila (strain ATCC 7966 / DSM 30187 / BCRC 13018 / CCUG 14551 / JCM 1027 / KCTC 2358 / NCIMB 9240 / NCTC 8049): acsA, Acetyl-coenzyme A synthetase (A0KNI2; by sequence model)
- Aeromonas salmonicida (strain A449): acsA, Acetyl-coenzyme A synthetase (A4SJM6; by sequence model)
- Agrobacterium fabrum (strain C58 / ATCC 33970) (Agrobacterium tumefaciens (strain C58)): acsA, Acetyl-coenzyme A synthetase (Q8UBV5; by sequence model)
- Alcanivorax borkumensis (strain ATCC 700651 / DSM 11573 / NCIMB 13689 / SK2): acsA, Acetyl-coenzyme A synthetase (Q0VSR6; by sequence model)
- Alkalilimnicola ehrlichii (strain ATCC BAA-1101 / DSM 17681 / MLHE-1): acsA, Acetyl-coenzyme A synthetase (Q0AAW0; by sequence model)
- Aspergillus nidulans (strain FGSC A4 / ATCC 38163 / CBS 112.46 / NRRL 194 / M139) (Emericella nidulans): facA, Acetyl-coenzyme A synthetase (P16928)
- Bartonella bacilliformis (strain ATCC 35685 / KC583 / Herrer 020/F12,63): acsA, Acetyl-coenzyme A synthetase (A1UR36; by sequence model)
- Bartonella henselae (strain ATCC 49882 / DSM 28221 / CCUG 30454 / Houston 1) (Rochalimaea henselae): acsA, Acetyl-coenzyme A synthetase (Q6G1W0; by sequence model)
- Bartonella quintana (strain Toulouse) (Rochalimaea quintana): acsA, Acetyl-coenzyme A synthetase (Q6FYL4; by sequence model)
- Bartonella tribocorum (strain DSM 28219 / CCUG 45778 / CIP 105476 / IBS 506): acsA, Acetyl-coenzyme A synthetase (A9IYZ3; by sequence model)
- Bdellovibrio bacteriovorus (strain ATCC 15356 / DSM 50701 / NCIMB 9529 / HD100): acsA, Acetyl-coenzyme A synthetase (Q6MNF1; by sequence model)
- Beijerinckia indica subsp. indica (strain ATCC 9039 / DSM 1715 / NCIMB 8712): acsA, Acetyl-coenzyme A synthetase (B2IB12; by sequence model)
- Bos taurus (Bovine): ACSS3, Acyl-CoA synthetase short-chain family member 3, mitochondrial (A7MB45; physiological direction left-to-right; by similarity)
- Bradyrhizobium diazoefficiens (strain JCM 10833 / BCRC 13528 / IAM 13628 / NBRC 14792 / USDA 110): acsA, Acetyl-coenzyme A synthetase (Q89WV5; by sequence model)
- Bradyrhizobium sp. (strain ORS 278): acsA, Acetyl-coenzyme A synthetase (A4YK73; by sequence model)
- Brucella abortus (strain 2308): acsA, Acetyl-coenzyme A synthetase (Q2YLH5; by sequence model)
- Brucella abortus (strain S19): acsA, Acetyl-coenzyme A synthetase (B2S7N5; by sequence model)
- Brucella abortus biovar 1 (strain 9-941): acsA, Acetyl-coenzyme A synthetase (Q57B76; by sequence model)
- Brucella anthropi (strain ATCC 49188 / DSM 6882 / CCUG 24695 / JCM 21032 / LMG 3331 / NBRC 15819 / NCTC 12168 / Alc 37) (Ochrobactrum anthropi): acsA, Acetyl-coenzyme A synthetase (A6WXV8; by sequence model)
- Brucella canis (strain ATCC 23365 / NCTC 10854 / RM-666): acsA, Acetyl-coenzyme A synthetase (A9M849; by sequence model)
- Brucella melitensis biotype 1 (strain ATCC 23456 / CCUG 17765 / NCTC 10094 / 16M): acsA, Acetyl-coenzyme A synthetase (Q8YJ48; by sequence model)
- Brucella melitensis biotype 2 (strain ATCC 23457): acsA, Acetyl-coenzyme A synthetase (C0RF62; by sequence model)
- Brucella ovis (strain ATCC 25840 / 63/290 / NCTC 10512): acsA, Acetyl-coenzyme A synthetase (A5VSF3; by sequence model)
- Brucella suis (strain ATCC 23445 / NCTC 10510): acsA, Acetyl-coenzyme A synthetase (A9WWT6; by sequence model)
- Brucella suis biovar 1 (strain 1330): acsA, Acetyl-coenzyme A synthetase (Q8FYQ3; by sequence model)
- Burkholderia lata (strain ATCC 17760 / DSM 23089 / LMG 22485 / NCIMB 9086 / R18194 / 383): acsA, Acetyl-coenzyme A synthetase (Q39EK2; by sequence model)
- Burkholderia mallei (strain ATCC 23344): acsA, Acetyl-coenzyme A synthetase (Q62AD1; by sequence model)
- Burkholderia mallei (strain NCTC 10229): acsA, Acetyl-coenzyme A synthetase (A2RYW5; by sequence model)
- Burkholderia mallei (strain NCTC 10247): acsA, Acetyl-coenzyme A synthetase (A3MG40; by sequence model)
- Burkholderia mallei (strain SAVP1): acsA, Acetyl-coenzyme A synthetase (A1UWN5; by sequence model)
- Burkholderia pseudomallei (strain 1106a): acsA, Acetyl-coenzyme A synthetase (A3P2K7; by sequence model)
- Burkholderia pseudomallei (strain 1710b): acsA, Acetyl-coenzyme A synthetase (Q3JH62; by sequence model)
- Burkholderia pseudomallei (strain 668): acsA, Acetyl-coenzyme A synthetase (A3NH07; by sequence model)
- Burkholderia pseudomallei (strain K96243): acsA, Acetyl-coenzyme A synthetase (Q63NC4; by sequence model)
- Burkholderia thailandensis (strain ATCC 700388 / DSM 13276 / CCUG 48851 / CIP 106301 / E264): acsA, Acetyl-coenzyme A synthetase (Q2T3N9; by sequence model)
- Campylobacter jejuni subsp. jejuni serotype O:2 (strain ATCC 700819 / NCTC 11168): acsA, Acetyl-coenzyme A synthetase (Q9PMD2; by sequence model)
- Campylobacter jejuni subsp. jejuni serotype O:23/36 (strain 81-176): acsA, Acetyl-coenzyme A synthetase (A1W1D6; by sequence model)
- Campylobacter jejuni subsp. jejuni serotype O:6 (strain 81116 / NCTC 11828): acsA, Acetyl-coenzyme A synthetase (A8FNJ7; by sequence model)
- Candida albicans (Yeast): ACS1, Acetyl-coenzyme A synthetase 1 (O94049)
- Candida albicans (strain SC5314 / ATCC MYA-2876) (Yeast): ACS2, Acetyl-coenzyme A synthetase 2 (Q8NJN3)
- Candida glabrata (strain ATCC 2001 / BCRC 20586 / JCM 3761 / NBRC 0622 / NRRL Y-65 / CBS 138) (Yeast) (Nakaseomyces glabratus): ACS1, Acetyl-coenzyme A synthetase 1 (Q6FLU2); ACS2, Acetyl-coenzyme A synthetase 2 (Q6FXI2)
- Caulobacter vibrioides (strain ATCC 19089 / CIP 103742 / CB 15) (Caulobacter crescentus): acsA, Acetyl-coenzyme A synthetase (Q9A2I0; by sequence model)
- Chlorobaculum tepidum (strain ATCC 49652 / DSM 12025 / NBRC 103806 / TLS) (Chlorobium tepidum): acsA, Acetyl-coenzyme A synthetase (Q8KBY0; by sequence model)
- Chromobacterium violaceum (strain ATCC 12472 / DSM 30191 / JCM 1249 / CCUG 213 / NBRC 12614 / NCIMB 9131 / NCTC 9757 / MK): acsA, Acetyl-coenzyme A synthetase (Q7NSY7; by sequence model)
- Citrobacter koseri (strain ATCC BAA-895 / CDC 4225-83 / SGSC4696): acs, Acetyl-coenzyme A synthetase (A8AN29; by sequence model)
- Coprinopsis cinerea (Inky cap fungus) (Hormographiella aspergillata): ACS-1, Acetyl-coenzyme A synthetase (O13440)
- Coprinopsis cinerea (strain Okayama-7 / 130 / ATCC MYA-4618 / FGSC 9003) (Inky cap fungus) (Hormographiella aspergillata): ACS-1, Acetyl-coenzyme A synthetase (A8PDE3)
- Cronobacter sakazakii (strain ATCC BAA-894) (Enterobacter sakazakii): acs, Acetyl-coenzyme A synthetase (A7MPJ7; by sequence model)
- Cryptosporidium parvum: ACS, Acetyl-coenzyme A synthetase (Q27549)
- Cupriavidus metallidurans (strain ATCC 43123 / DSM 2839 / NBRC 102507 / CH34) (Ralstonia metallidurans): acsA, Acetyl-coenzyme A synthetase (Q1LL27; by sequence model)
- Cupriavidus necator (strain ATCC 17699 / DSM 428 / KCTC 22496 / NCIMB 10442 / H16 / Stanier 337) (Ralstonia eutropha): acsA, Acetyl-coenzyme A synthetase (P31638; by sequence model)
- Cupriavidus pinatubonensis (strain JMP 134 / LMG 1197) (Cupriavidus necator (strain JMP 134)): acsA, Acetyl-coenzyme A synthetase (Q46Z41; by sequence model)
- Cupriavidus taiwanensis (strain DSM 17343 / BCRC 17206 / CCUG 44338 / CIP 107171 / LMG 19424 / R1) (Ralstonia taiwanensis (strain LMG 19424)): acsA, Acetyl-coenzyme A synthetase (B3R1X2; by sequence model)
- Debaryomyces hansenii (strain ATCC 36239 / CBS 767 / BCRC 21394 / JCM 1990 / NBRC 0083 / IGC 2968) (Yeast) (Torulaspora hansenii): ACS1, Acetyl-coenzyme A synthetase 1 (Q6BQF2); ACS2, Acetyl-coenzyme A synthetase 2 (Q6BS00)
- Deinococcus radiodurans (strain ATCC 13939 / DSM 20539 / JCM 16871 / CCUG 27074 / LMG 4051 / NBRC 15346 / NCIMB 9279 / VKM B-1422 / R1): acsA, Acetyl-coenzyme A synthetase (Q9RRL7; by sequence model)
- Desulfatibacillum aliphaticivorans: acsA, Acetyl-coenzyme A synthetase (B8FIN2; by sequence model)
- Dictyostelium discoideum (Social amoeba): acsA, Acetyl-coenzyme A synthetase (Q54Z60); aslB, Acyl-CoA synthetase short-chain family member B, mitochondrial (Q554Z5)
- Drosophila melanogaster (Fruit fly): AcCoAS, Acetyl-coenzyme A synthetase (Q9VP61; by similarity)
- Eremothecium gossypii (strain ATCC 10895 / CBS 109.51 / FGSC 9923 / NRRL Y-1056) (Yeast) (Ashbya gossypii): ACS2, Acetyl-coenzyme A synthetase 2 (Q750T7); ACS1, Acetyl-coenzyme A synthetase 1 (Q758X0)
- Escherichia coli O157:H7: acs, Acetyl-coenzyme A synthetase (Q8X5T5; by sequence model)
- Escherichia coli O6:H1 (strain CFT073 / ATCC 700928 / UPEC): acs, Acetyl-coenzyme A synthetase (Q8FAY8; by sequence model)
- Gamma-proteobacterium EBAC31A08: acsA, Acetyl-coenzyme A synthetase (Q9F7R5; by sequence model)
- Gemmatimonas aurantiaca (strain DSM 14586 / JCM 11422 / NBRC 100505 / T-27): acsA, Acetyl-coenzyme A synthetase (C1AA44; by sequence model)
- Gillisella ampelina (strain ATCC BAA-846 / DSM 112012 / S4) (Agrobacterium vitis): acsA, Acetyl-coenzyme A synthetase (B9JV43; by sequence model)
- Halorhodospira halophila (strain DSM 244 / SL1) (Ectothiorhodospira halophila (strain DSM 244 / SL1)): acsA, Acetyl-coenzyme A synthetase (A1WY97; by sequence model)
- Helicobacter acinonychis (strain Sheeba): acsA, Acetyl-coenzyme A synthetase (Q17WR1; by sequence model)
- Helicobacter pylori (strain ATCC 700392 / 26695) (Campylobacter pylori): acsA, Acetyl-coenzyme A synthetase (O25686; by sequence model)
- Helicobacter pylori (strain DSM 105292 / G27): acsA, Acetyl-coenzyme A synthetase (B5Z6E9; by sequence model)
- Helicobacter pylori (strain HPAG1): acsA, Acetyl-coenzyme A synthetase (Q1CUA3; by sequence model)
- Helicobacter pylori (strain P12): acsA, Acetyl-coenzyme A synthetase (B6JKX8; by sequence model)
- Herminiimonas arsenicoxydans: acsA, Acetyl-coenzyme A synthetase (A4G3L8; by sequence model)
- Kluyveromyces lactis (strain ATCC 8585 / CBS 2359 / DSM 70799 / NBRC 1267 / NRRL Y-1140 / WM37) (Yeast) (Candida sphaerica): ACS1, Acetyl-coenzyme A synthetase 1 (O60011); ACS2, Acetyl-coenzyme A synthetase 2 (Q9Y7B5)
- Laribacter hongkongensis (strain HLHK9): acsA, Acetyl-coenzyme A synthetase (C1D6V9; by sequence model)
- Leptospira biflexa serovar Patoc (strain Patoc 1 / ATCC 23582 / Paris): acsA, Acetyl-coenzyme A synthetase (B0SRX5; by sequence model)
- Leptospira biflexa serovar Patoc (strain Patoc 1 / Ames): acsA, Acetyl-coenzyme A synthetase (B0S8X7; by sequence model)
- Leptospira borgpetersenii serovar Hardjo-bovis (strain JB197): acsA, Acetyl-coenzyme A synthetase (Q04P35; by sequence model)
- Leptospira borgpetersenii serovar Hardjo-bovis (strain L550): acsA, Acetyl-coenzyme A synthetase (Q056J9; by sequence model)
- Leptospira interrogans serogroup Icterohaemorrhagiae serovar Lai (strain 56601): acsA, Acetyl-coenzyme A synthetase (Q8EYG2; by sequence model)
- Leptospira interrogans serogroup Icterohaemorrhagiae serovar copenhageni (strain Fiocruz L1-130): acsA, Acetyl-coenzyme A synthetase (Q72LY9; by sequence model)
- Magnetococcus marinus (strain ATCC BAA-1437 / JCM 17883 / MC-1): acsA, Acetyl-coenzyme A synthetase (A0L576; by sequence model)
- Marinobacter nauticus (strain ATCC 700491 / DSM 11845 / VT8) (Marinobacter aquaeolei): acsA, Acetyl-coenzyme A synthetase (A1U2S9; by sequence model)
- Marinomonas sp. (strain MWYL1): acsA, Acetyl-coenzyme A synthetase (A6VZN8; by sequence model)
- Mesorhizobium japonicum (strain LMG 29417 / CECT 9101 / MAFF 303099) (Mesorhizobium loti (strain MAFF 303099)): acsA, Acetyl-coenzyme A synthetase (Q98ET8; by sequence model)
- Methanothrix soehngenii (Methanosaeta concilii): acsA, Acetyl-coenzyme A synthetase (P27095; by sequence model)
- Methylobacillus flagellatus (strain ATCC 51484 / DSM 6875 / VKM B-1610 / KT): acsA, Acetyl-coenzyme A synthetase (Q1H0J2; by sequence model)
- Methylobacterium radiotolerans (strain ATCC 27329 / DSM 1819 / JCM 2831 / NBRC 15690 / NCIMB 10815 / 0-1): acsA, Acetyl-coenzyme A synthetase (B1M0M1; by sequence model)
- Methylocella silvestris (strain DSM 15510 / CIP 108128 / LMG 27833 / NCIMB 13906 / BL2): acsA, Acetyl-coenzyme A synthetase (B8EPJ0; by sequence model)
- Methylorubrum extorquens (strain CM4 / NCIMB 13688) (Methylobacterium extorquens): acsA, Acetyl-coenzyme A synthetase (B7KPN8; by sequence model)
- Methylorubrum extorquens (strain PA1) (Methylobacterium extorquens): acsA, Acetyl-coenzyme A synthetase (A9W5V0; by sequence model)
- Methylorubrum populi (strain ATCC BAA-705 / NCIMB 13946 / BJ001) (Methylobacterium populi): acsA, Acetyl-coenzyme A synthetase (B1ZB59; by sequence model)
- Mycobacterium bovis (strain ATCC BAA-935 / AF2122/97): acsA, Acetyl-coenzyme A synthetase (P59871; by sequence model)
- Mycobacterium tuberculosis (strain ATCC 25618 / H37Rv): acsA, Acetyl-coenzyme A synthetase (P9WQD1; by sequence model)
- Mycobacterium tuberculosis (strain CDC 1551 / Oshkosh): acsA, Acetyl-coenzyme A synthetase (P9WQD0; by sequence model)
- Mycolicibacterium smegmatis (strain ATCC 700084 / mc(2)155) (Mycobacterium smegmatis): acsA, Acetyl-coenzyme A synthetase (A0R5G1; by sequence model)
- Neurospora crassa (strain ATCC 24698 / 74-OR23-1A / CBS 708.71 / DSM 1257 / FGSC 987): acu-5, Acetyl-coenzyme A synthetase (P16929)
- Nitrosomonas europaea (strain ATCC 19718 / CIP 103999 / KCTC 2705 / NBRC 14298): acsA, Acetyl-coenzyme A synthetase (Q82SI5; by sequence model)
- Nitrosomonas eutropha (strain DSM 101675 / C91 / Nm57): acsA, Acetyl-coenzyme A synthetase (Q0AFF1; by sequence model)
- Nostoc linckia: acsA, Acetyl-coenzyme A synthetase (Q93LL2; by similarity)
- Novosphingobium aromaticivorans (strain ATCC 700278 / DSM 12444 / CCUG 56034 / CIP 105152 / NBRC 16084 / F199): acsA, Acetyl-coenzyme A synthetase (Q2G512; by sequence model)
- Paraburkholderia phymatum (strain DSM 17167 / CIP 108236 / LMG 21445 / STM815) (Burkholderia phymatum): acsA, Acetyl-coenzyme A synthetase (B2JD61; by sequence model)
- Parvibaculum lavamentivorans (strain DS-1 / DSM 13023 / NCIMB 13966): acsA, Acetyl-coenzyme A synthetase (A7HSR8; by sequence model)
- Pasteurella multocida (strain Pm70): acsA, Acetyl-coenzyme A synthetase (Q9CMW1; by sequence model)
- Penicillium chrysogenum (Penicillium notatum): facA, Acetyl-coenzyme A synthetase (P36333)
- Photobacterium profundum (strain SS9): acsA, Acetyl-coenzyme A synthetase (Q6LLZ1; by sequence model)
- Photorhabdus laumondii subsp. laumondii (strain DSM 15139 / CIP 105565 / TT01) (Photorhabdus luminescens subsp. laumondii): acs, Acetyl-coenzyme A synthetase (Q7MBA6; by sequence model)
- Phycomyces blakesleeanus (strain ATCC 8743b / DSM 1359 / FGSC 10004 / NBRC 33097 / NRRL 1555): facA, Acetyl-coenzyme A synthetase (Q01576)
- Pongo abelii (Sumatran orangutan) (Pongo pygmaeus abelii): ACSS3, Acyl-CoA synthetase short-chain family member 3, mitochondrial (Q5REB8; physiological direction left-to-right; by similarity)
- Pseudoalteromonas atlantica (strain T6c / ATCC BAA-1087): acsA, Acetyl-coenzyme A synthetase (Q15YI8; by sequence model)
- Pseudoalteromonas translucida (strain TAC 125): acsA, Acetyl-coenzyme A synthetase (Q3IFM6; by sequence model)
- Pseudomonas aeruginosa (strain ATCC 15692 / DSM 22644 / CIP 104116 / JCM 14847 / LMG 12228 / 1C / PRS 101 / PAO1): acsA2, Acetyl-coenzyme A synthetase 2 (Q9HV66; by sequence model); acsA1, Acetyl-coenzyme A synthetase 1 (Q9I558; by sequence model)
- Pseudomonas putida (strain ATCC 47054 / DSM 6125 / CFBP 8728 / NCIMB 11950 / KT2440): acsA2, Acetyl-coenzyme A synthetase 2 (Q88DW6; by sequence model); acsA1, Acetyl-coenzyme A synthetase 1 (Q88EH6; by sequence model)
- Pseudomonas savastanoi pv. phaseolicola (strain 1448A / Race 6) (Pseudomonas syringae pv. phaseolicola (strain 1448A / Race 6)): acsA, Acetyl-coenzyme A synthetase (Q48G09; by sequence model)
- Pseudomonas syringae pv. syringae (strain B728a): acsA, Acetyl-coenzyme A synthetase (Q4ZQG8; by sequence model)
- Pseudomonas syringae pv. tomato (strain ATCC BAA-871 / DC3000): acsA, Acetyl-coenzyme A synthetase (Q885K7; by sequence model)
- Psychrobacter arcticus (strain DSM 17307 / VKM B-2377 / 273-4): acsA, Acetyl-coenzyme A synthetase (Q4FVA1; by sequence model)
- Psychrobacter cryohalolentis (strain ATCC BAA-1226 / DSM 17306 / VKM B-2378 / K5): acsA, Acetyl-coenzyme A synthetase (Q1QEB6; by sequence model)
- Psychromonas ingrahamii (strain DSM 17664 / CCUG 51855 / 37): acsA, Acetyl-coenzyme A synthetase (A1SZA2; by sequence model)
- Pyrobaculum aerophilum (strain ATCC 51768 / DSM 7523 / JCM 9630 / CIP 104966 / NBRC 100827 / IM2): acsA, Acetyl-coenzyme A synthetase (O93730; by sequence model)
- Pyrobaculum arsenaticum (strain DSM 13514 / JCM 11321 / PZ6): acsA, Acetyl-coenzyme A synthetase (A4WJG1; by sequence model)
- Ralstonia nicotianae (strain ATCC BAA-1114 / GMI1000) (Ralstonia solanacearum): acsA, Acetyl-coenzyme A synthetase (Q8XY11; by sequence model)
- Ralstonia pickettii (strain 12J): acsA, Acetyl-coenzyme A synthetase (B2U6V1; by sequence model)
- Rhizobium etli (strain ATCC 51251 / DSM 11541 / JCM 21823 / NBRC 15573 / CFN 42): acsA, Acetyl-coenzyme A synthetase (Q2K2T1; by sequence model)
- Rhizobium etli (strain CIAT 652): acsA, Acetyl-coenzyme A synthetase (B3PS41; by sequence model)
- Rhizobium leguminosarum bv. trifolii (strain WSM2304): acsA, Acetyl-coenzyme A synthetase (B5ZV36; by sequence model)
- Rhizobium meliloti (strain 1021) (Ensifer meliloti) (Sinorhizobium meliloti): acsA1, Acetyl-coenzyme A synthetase (Q92KX2; by sequence model)
- Rhizobium rhizogenes (Agrobacterium rhizogenes): acsA, Acetyl-coenzyme A synthetase (Q9KWA3; by sequence model)
- Rhizobium rhizogenes (strain K84 / ATCC BAA-868) (Agrobacterium radiobacter): acsA, Acetyl-coenzyme A synthetase (B9JEV4; by sequence model)
- Rhodobacter capsulatus (strain ATCC BAA-309 / NBRC 16581 / SB1003): acsA, Acetyl-coenzyme A synthetase (O68040; by sequence model)
- Rhodopirellula baltica (strain DSM 10527 / NCIMB 13988 / SH1): acsA, Acetyl-coenzyme A synthetase (P59872; by sequence model)
- Rhodopseudomonas palustris (strain BisA53): acsA, Acetyl-coenzyme A synthetase (Q07VK4; by sequence model)
- Rubrobacter xylanophilus (strain DSM 9941 / JCM 11954 / NBRC 16129 / PRD-1): acsA, Acetyl-coenzyme A synthetase (Q1AXQ5; by sequence model)
- Saccharophagus degradans (strain 2-40 / ATCC 43961 / DSM 17024): acsA, Acetyl-coenzyme A synthetase (Q21LV0; by sequence model)
- Salmonella typhi: acs, Acetyl-coenzyme A synthetase (Q8Z1R0; by sequence model)
- Schizosaccharomyces pombe (strain 972 / ATCC 24843) (Fission yeast): SPCC191.02c, Probable acetyl-coenzyme A synthetase (P78773)
- Serratia proteamaculans (strain 568): acs, Acetyl-coenzyme A synthetase (A8G8G7; by sequence model)
- Shewanella amazonensis (strain ATCC BAA-1098 / SB2B): acsA, Acetyl-coenzyme A synthetase (A1S7C8; by sequence model)
- Shewanella baltica (strain OS155 / ATCC BAA-1091): acsA, Acetyl-coenzyme A synthetase (A3D3E8; by sequence model)
- Shewanella baltica (strain OS185): acsA, Acetyl-coenzyme A synthetase (A6WM52; by sequence model)
- Shewanella baltica (strain OS195): acsA, Acetyl-coenzyme A synthetase (A9KY56; by sequence model)
- Shewanella denitrificans (strain OS217 / ATCC BAA-1090 / DSM 15013): acsA, Acetyl-coenzyme A synthetase (Q12MK0; by sequence model)
- Shewanella frigidimarina (strain NCIMB 400): acsA, Acetyl-coenzyme A synthetase (Q084J4; by sequence model)
- Shewanella halifaxensis (strain HAW-EB4): acsA, Acetyl-coenzyme A synthetase (B0TPY4; by sequence model)
- Shewanella loihica (strain ATCC BAA-1088 / PV-4): acsA, Acetyl-coenzyme A synthetase (A3QD52; by sequence model)
- Shewanella oneidensis (strain ATCC 700550 / JCM 31522 / CIP 106686 / LMG 19005 / NCIMB 14063 / MR-1): acsA, Acetyl-coenzyme A synthetase (Q8EDK3; by sequence model)
- Shewanella pealeana (strain ATCC 700345 / ANG-SQ1): acsA, Acetyl-coenzyme A synthetase (A8H5P1; by sequence model)
- Shewanella putrefaciens (strain CN-32 / ATCC BAA-453): acsA, Acetyl-coenzyme A synthetase (A4Y7Y7; by sequence model)
- Shewanella sediminis (strain HAW-EB3): acsA, Acetyl-coenzyme A synthetase (A8FUF1; by sequence model)
- Shewanella sp. (strain ANA-3): acsA, Acetyl-coenzyme A synthetase (A0KY83; by sequence model)
- Shewanella sp. (strain MR-4): acsA, Acetyl-coenzyme A synthetase (Q0HHN4; by sequence model)
- Shewanella sp. (strain MR-7): acsA, Acetyl-coenzyme A synthetase (Q0HTY6; by sequence model)
- Shewanella sp. (strain W3-18-1): acsA, Acetyl-coenzyme A synthetase (A1RIK1; by sequence model)
- Sinorhizobium fredii (strain NBRC 101917 / NGR234): acsA, Acetyl-coenzyme A synthetase (C3MAS0; by sequence model)
- Sinorhizobium medicae (strain WSM419) (Ensifer medicae): acsA, Acetyl-coenzyme A synthetase (A6UED8; by sequence model)
- Sodalis glossinidius (strain morsitans): acs, Acetyl-coenzyme A synthetase (Q2NR28; by sequence model)
- Streptomyces avermitilis (strain ATCC 31267 / DSM 46492 / JCM 5070 / NBRC 14893 / NCIMB 12804 / NRRL 8165 / MA-4680): acsA, Acetyl-coenzyme A synthetase (Q82EL5; by sequence model)
- Streptomyces coelicolor (strain ATCC BAA-471 / A3(2) / M145): acsA, Acetyl-coenzyme A synthetase (Q9X928; by sequence model)
- Stutzerimonas stutzeri (strain A1501) (Pseudomonas stutzeri): acsA, Acetyl-coenzyme A synthetase (A4VKA0; by sequence model)
- Synechocystis sp. (strain ATCC 27184 / PCC 6803 / Kazusa): acsA, Acetyl-coenzyme A synthetase (Q55404; by sequence model)
- Syntrophobacter fumaroxidans (strain DSM 10017 / MPOB): acsA, Acetyl-coenzyme A synthetase (A0LG91; by sequence model)
- Syntrophus aciditrophicus (strain SB): acsA, Acetyl-coenzyme A synthetase (Q2LW77; by sequence model)
- Thermosynechococcus vestitus (strain NIES-2133 / IAM M-273 / BP-1): acsA, Acetyl-coenzyme A synthetase (Q8DKH2; by sequence model)
- Thermus thermophilus (strain ATCC 27634 / DSM 579 / HB8): acsA, Acetyl-coenzyme A synthetase (Q5SIW6; by sequence model)
- Thermus thermophilus (strain ATCC BAA-163 / DSM 7039 / HB27): acsA, Acetyl-coenzyme A synthetase (Q72J95; by sequence model)
- Thiobacillus denitrificans (strain ATCC 25259 / T1): acsA, Acetyl-coenzyme A synthetase (Q3SLF4; by sequence model)
- Vibrio cholerae serotype O1 (strain ATCC 39315 / El Tor Inaba N16961): acsA, Acetyl-coenzyme A synthetase (Q9KV59; by sequence model)
- Vibrio parahaemolyticus serotype O3:K6 (strain RIMD 2210633): acsA, Acetyl-coenzyme A synthetase (Q87KU7; by sequence model)
- Vibrio vulnificus (strain CMCP6): acsA, Acetyl-coenzyme A synthetase (Q8DCZ9; by sequence model)
- Vibrio vulnificus (strain YJ016): acsA, Acetyl-coenzyme A synthetase (Q7MGU3; by sequence model)
- Wolinella succinogenes (strain ATCC 29543 / DSM 1740 / CCUG 13145 / JCM 31913 / LMG 7466 / NCTC 11488 / FDC 602W) (Vibrio succinogenes): acsA, Acetyl-coenzyme A synthetase (Q7M9Y2; by sequence model)
- Xanthobacter versatilis: acsA, Acetyl-coenzyme A synthetase (A7IFD4; by sequence model)
- Xanthomonas campestris pv. campestris (strain 8004): acsA, Acetyl-coenzyme A synthetase (Q4UP35; by sequence model)
- Xanthomonas campestris pv. campestris (strain ATCC 33913 / DSM 3586 / NCPPB 528 / LMG 568 / P 25): acsA, Acetyl-coenzyme A synthetase (Q8P3L1; by sequence model)
- Xanthomonas citri pv. citri (strain 306): acsA, Acetyl-coenzyme A synthetase (Q8PF09; by sequence model)
- Xanthomonas oryzae pv. oryzae (strain MAFF 311018): acsA, Acetyl-coenzyme A synthetase (Q2NXE2; by sequence model)
- Xylella fastidiosa (strain 9a5c): acsA, Acetyl-coenzyme A synthetase (Q9PB89; by sequence model)
- Xylella fastidiosa (strain Temecula1 / ATCC 700964): acsA, Acetyl-coenzyme A synthetase (Q87C00; by sequence model)
- Yersinia enterocolitica serotype O:8 / biotype 1B (strain NCTC 13174 / 8081): acs, Acetyl-coenzyme A synthetase (A1JIK3; by sequence model)
- Yersinia pestis: acs, Acetyl-coenzyme A synthetase (Q8D1G8; by sequence model)
- Yersinia pestis (strain Pestoides F): acs, Acetyl-coenzyme A synthetase (A4TS06; by sequence model)
- Yersinia pestis bv. Antiqua (strain Antiqua): acs, Acetyl-coenzyme A synthetase (Q1C0N0; by sequence model)
- Yersinia pestis bv. Antiqua (strain Nepal516): acs, Acetyl-coenzyme A synthetase (Q1CE37; by sequence model)
- Yersinia pseudotuberculosis serotype I (strain IP32953): acs, Acetyl-coenzyme A synthetase (Q66FM8; by sequence model)
- Yersinia pseudotuberculosis serotype O:1b (strain IP 31758): acs, Acetyl-coenzyme A synthetase (A7FNG1; by sequence model)
- Zygosaccharomyces bailii: ACS2, Acetyl-coenzyme A synthetase 2 (Q96VC7)

Literature: PMID:28003429, PMID:23300257, PMID:10843999
